A KEGG ortholog group

[Functional classification]
* KEGG Orthology (KO) > Not Included in Pathway or Brite > Unclassified: genetic information processing > Viral proteins

This ortholog is Mimiviridae cathepsin B cystein protease.
KEGG ortholog K26838
